Target: DEDD
Organism: Homo sapiens
Identifier: O75618
Protein name: Death effector domain-containing protein

Regulation collected from pathway and interaction resources:
FADD (FAS-associated death domain protein) activates DEDD [Cui2007, DeathDomain, HINT, HPRD, InnateDB, SPIKE, Wang; PMID 11741985, 9774341, 17193921, 16189514]
CASP8 (Caspase-8) activates DEDD [Cui2007, HINT, HPRD, InnateDB, Wang; PMID 11965497, 9774341, 12527898]
Signalling regulators without a cited paper, each activates DEDD: TP73 [Wang]
hsa-miR-24-3p targets the mRNA of DEDD [miRTarBase; PMID 20138800, 28000900]
Binding partners, no direction known: APP [HINT, InnateDB; PMID 21244100, 21832049]; CASP3 [HPRD, SPIKE; PMID 12235123, 16189514]; CFLAR [HINT, HPRD, InnateDB, SPIKE; PMID 11965497, 17193921, 11741985, 16189514]; DEDD [HINT, InnateDB; PMID 11965497, 12527898, 17193921]; DEDD2 [DeathDomain, HINT, HPRD, InnateDB; PMID 11965497, 12527898]; KRT18 [HPRD, SPIKE; PMID 12235123, 16189514]

Intercellular roles and location: intracellular